Pyridoxal-dependent decarboxylase domain-containing protein 2 (gene PDXDC2, UniProt Q6P474, HMDBP08971, locus 16q22.1)

Organism: Homo sapiens
Type: enzyme
EC: 4.1.1.-
General function: Involved in carboxy-lyase activity
Domains: Pyridoxal_deC (PF00282)

Associated metabolites:
Pyridoxal 5'-phosphate

Gene Ontology:
Function: lyase activity; carbon-carbon lyase activity; carboxy-lyase activity; cofactor binding; catalytic activity; binding; pyridoxal phosphate binding
Process: metabolic process; oxoacid metabolic process; cellular metabolic process; organic acid metabolic process; carboxylic acid metabolic process

References:
PMID 14702039, PMID 15616553